Pathway figure: BMP-2 induced EMT and breast cancer stemness through Rb and CD44 signaling
Paper: BMP-2 induces EMT and breast cancer stemness through Rb and CD44. Peide Huang, et al. Cell Death Discov. 2017;3:17039. PMC5511860, Figure 6
Automatic matches of the figure's words to Homo sapiens gene names (unchecked): BMP2, SMAD1, CD44

Caption: BMP-2 induced EMT and breast cancer stemness through Rb and CD44 signaling. This diagram depicts the signaling pathway by which rhBMP-2 is found to induce EMT and stemness of breast cancer cells through Rb and CD44 to contribute to breast cancer metastasis. PI3K/AKT and Smad signaling pathway are implicated in the regulation of Rb and CD44 by rhBMP-2; cross-talk exists between Rb and CD44 signaling pathways.
